L-isoleucine biosynthesis in Penicillium brasilianum

Class: Amino-acid biosynthesis

Sub-pathway: L-isoleucine from 2-oxobutanoate
Step 3 of 4: Dihydroxy-acid dehydratase pbrD, mitochondrial, gene pbrD, UniProt A0A0F7TWW9, EC 4.2.1.9
  (2R)-2,3-dihydroxy-3-methylbutanoate => 3-methyl-2-oxobutanoate + H2O [RHEA:24809]
  (2R,3R)-2,3-dihydroxy-3-methylpentanoate => (S)-3-methyl-2-oxopentanoate + H2O [RHEA:27694]
  Cofactors: [2Fe-2S] cluster, Mg(2+)
  Regulation: DHAD activity is not inhibited by the dihydroxyacid dehydratase inhibitor aspterric acid (AA).
  Location: Mitochondrion
  Evidence for the pathway: by similarity
